Nitrogen regulation protein NR(II) (glnL, b3869, UniProt P0AFB5)

Organism: Escherichia coli K-12 MG1655
EC: 2.7.13.3, 3.1.3.-
General function: Signal transduction mechanisms
Specific function: NtrB acts as a signal transducer which responds to the nitrogen level of cell and modulates the activity of ntrC. In nitrogen limitation ntrB activates ntrC by phosphorylating it, while in nitrogen excess ntrC is dephosphorylated and consequently inactivated by ntrB

Metabolites
Adenosine triphosphate; ADP

Gene Ontology
Component: cell part; membrane
Function: adenyl nucleotide binding; adenyl ribonucleotide binding; ATP binding; binding; catalytic activity; kinase activity; molecular transducer activity; nucleoside binding; protein histidine kinase activity; protein kinase activity; purine nucleoside binding; signal transducer activity; transferase activity; transferase activity, transferring phosphorus-containing groups; two-component sensor activity
Process: biological regulation; cellular metabolic process; metabolic process; peptidyl-histidine phosphorylation; phosphate metabolic process; phosphorus metabolic process; phosphorylation; protein amino acid phosphorylation; regulation of biological process; regulation of cellular process; regulation of gene expression; regulation of macromolecule metabolic process; regulation of metabolic process; regulation of transcription; regulation of transcription, DNA-dependent; signal transduction

References
PMID 9278503, PMID 16738553, PMID 2882477, PMID 2016302, PMID 8346018, PMID 2865194, PMID 6148334